MNXR170152: reaction in the MetaNetX namespace

Reaction: NADH + H(+) + 7-oxo-taurodeoxycholate = taurocholate + NAD(+)
Mass and charge balanced.

The same reaction in each source database:
- Rhea 53848: taurocholate + NAD(+) = 7-oxo-taurodeoxycholate + NADH + H(+)
